Olfr622 (MGI:MGI:3030456)
Organism: Mus musculus
Type: Gene Ontology causal activity model

Annotated activities:
- Or52a33 acts causally upstream of or within G protein-coupled receptor signaling pathway [sequence alignment: PMID 14611657]
- Or52a33 acts causally upstream of or within sensory perception of smell [sequence alignment: PMID 14611657]
- Or52a33 has olfactory receptor activity [sequence alignment: PMID 14611657]
Other statements:
- Or52a33 (located in membrane) [sequence alignment: PMID 14611657]